# SdhR2 - Desulfuromonadales

Organism: Desulfuromonadales
Source: RegPrecise 3
Regulator type: Transcription factor
Genomes: Geobacter uraniumreducens Rf4 (31 genes); Geobacter sulfurreducens PCA (29 genes); Geobacter metallireducens GS-15 (31 genes); Desulfuromonas acetoxidans DSM 684 (31 genes); Geobacter sp. FRC-32 (27 genes); Pelobacter propionicus DSM 2379 (8 genes); Geobacter lovleyi SZ (32 genes); Geobacter sp. M21 (31 genes)
Most common sites: TTGTATACTGTATACAA, TTGCATACTGTATACAA, TTGTATACAGTATACCT, TTGTATACAGTATATTT, TTGTATACAGTATCCAT, TTGTATACAGTATACTA

Regulated gene orthologs, most conserved first:
- sdhR2 (Transcriptional regulator of central carbohydrate metabolism, GntR family): 8 of 8 genomes (Gura_4161, GSU3370, Gmet_0062, Dace_1458, Geob_0562, Ppro_2970, Glov_0874, GM21_3878)
- acnB (Aconitate hydratase 2 (EC 4.2.1.3) / 2-methylisocitrate dehydratase (EC 4.2.1.99)): 7 of 8 genomes (Gura_1939, GSU1660, Gmet_1912, Dace_0315, Geob_2657, Glov_1887, GM21_2989)
- gltA (Citrate synthase (si) (EC 2.3.3.1)): 7 of 8 genomes (Gura_1576, GSU1106, Gmet_2689, Dace_0517, Geob_3549, Glov_1379, GM21_2561)
- sdhC (Succinate dehydrogenase cytochrome b558 subunit): 7 of 8 genomes (Gura_3257, GSU1176, Gmet_2397, Dace_1172, Geob_1882, Glov_2214, GM21_0912)
- sdhA (Succinate dehydrogenase flavoprotein subunit (EC 1.3.99.1)): 7 of 8 genomes (Gura_3256, GSU1177, Gmet_2396, Dace_1171, Geob_1883, Glov_2213, GM21_0913)
- frdB (Succinate dehydrogenase iron-sulfur protein (EC 1.3.99.1)): 7 of 8 genomes (Gura_3255, GSU1178, Gmet_2395, Dace_1170, Geob_1884, Glov_2212, GM21_0914)
- sfrB (Fe(III) reductase, beta subunit): 7 of 8 genomes (Gura_3640, GSU0510, Gmet_3023, Dace_2865, Geob_1607, Glov_0660, GM21_0672)
- nuoA-1 (NADH ubiquinone oxidoreductase chain A (EC 1.6.5.3)): 7 of 8 genomes (Gura_4244, GSU0338, Gmet_3355, Dace_3231, Geob_0462, Glov_3138, GM21_4010)
- nuoB (NADH-ubiquinone oxidoreductase chain B (EC 1.6.5.3)): 7 of 8 genomes (Gura_4243, GSU0339, Gmet_3354, Dace_3257, Geob_0463, Glov_3137, GM21_4009)
- nuoC (NADH-ubiquinone oxidoreductase chain C (EC 1.6.5.3)): 7 of 8 genomes (Gura_4242, GSU0340, Gmet_3353, Dace_3256, Geob_0464, Glov_3136, GM21_4008)
- nouD (NADH-ubiquinone oxidoreductase chain D (EC 1.6.5.3)): 7 of 8 genomes (Gura_4241, GSU0341, Gmet_3352, Dace_3228, Geob_0465, Glov_3135, GM21_4007)
- nuoH-1 (NADH-ubiquinone oxidoreductase chain H (EC 1.6.5.3)): 7 of 8 genomes (Gura_4237, GSU0345, Gmet_3348, Dace_3227, Geob_0469, Glov_3131, GM21_4003)
- nuoJ (NADH-ubiquinone oxidoreductase chain J (EC 1.6.5.3)): 7 of 8 genomes (Gura_4235, GSU0347, Gmet_3346, Dace_3252, Geob_0471, Glov_3129, GM21_4001)
- nuoK (NADH-ubiquinone oxidoreductase chain K (EC 1.6.5.3)): 7 of 8 genomes (Gura_4234, GSU0348, Gmet_3345, Dace_3251, Geob_0472, Glov_3128, GM21_4000)
- nuoL-1 (NADH-ubiquinone oxidoreductase chain L (EC 1.6.5.3)): 7 of 8 genomes (Gura_4233, GSU0349, Gmet_3344, Dace_3223, Geob_0473, Glov_3127, GM21_3999)
- nuoM-1 (NADH-ubiquinone oxidoreductase chain M (EC 1.6.5.3)): 7 of 8 genomes (Gura_4232, GSU0350, Gmet_3343, Dace_3222, Geob_0474, Glov_3126, GM21_3998)
- nuoN-2 (NADH-ubiquinone oxidoreductase chain N (EC 1.6.5.3)): 7 of 8 genomes (Gura_4231, GSU0351, Gmet_3342, Dace_3221, Geob_0475, Glov_3125, GM21_3997)
- Gura_4160 (K+ transport systems, NAD-binding component): 7 of 8 genomes (Gura_4160, Gmet_0063, Dace_1459, Geob_0563, Ppro_2971, Glov_0875, GM21_3877)
- Gura_4159 (Sugar phosphate isomerases/epimerases): 7 of 8 genomes (Gura_4159, GSU3371, Gmet_0064, Geob_0564, Ppro_2972, Glov_0876, GM21_3876)
- hemL (Glutamate-1-semialdehyde aminotransferase (EC 5.4.3.8)): 6 of 8 genomes (Gura_4245, GSU0337, Gmet_3356, Geob_0461, Glov_3139, GM21_4011)
- sfrA (Fe(III) reductase, alpha subunit): 6 of 8 genomes (Gura_3639, Gmet_3022, Dace_2864, Geob_1608, Glov_0661, GM21_0673)
- icd (Isocitrate dehydrogenase [NADP] (EC 1.1.1.42); Monomeric isocitrate dehydrogenase [NADP] (EC 1.1.1.42)): 6 of 8 genomes (Gura_2194, GSU1465, Gmet_1359, Geob_2663, Glov_1624, GM21_1324)
- mdh (Malate dehydrogenase (EC 1.1.1.37)): 6 of 8 genomes (Gura_2193, GSU1466, Gmet_1360, Geob_2664, Glov_1625, GM21_1325)
- nuoE-1 (NADH-ubiquinone oxidoreductase chain E (EC 1.6.5.3)): 6 of 8 genomes (Gura_4240, GSU0342, Gmet_3351, Geob_0466, Glov_3134, GM21_4006)
- nouF (NADH-ubiquinone oxidoreductase chain F (EC 1.6.5.3)): 6 of 8 genomes (Gura_4239, GSU0343, Gmet_3350, Geob_0467, Glov_3133, GM21_4005)
- Gura_4238 (NADH-ubiquinone oxidoreductase chain G (EC 1.6.5.3)): 6 of 8 genomes (Gura_4238, GSU0344, Gmet_3349, Geob_0468, Glov_3132, GM21_4004)
- Gura_2192 (2-oxoglutarate oxidoreductase, delta subunit, putative (EC 1.2.7.3)): 5 of 8 genomes (Gura_2192, GSU1467, Gmet_1361, Glov_1626, GM21_1326)
- Gura_2191 (2-oxoglutarate oxidoreductase, alpha subunit (EC 1.2.7.3)): 5 of 8 genomes (Gura_2191, GSU1468, Gmet_1362, Glov_1627, GM21_1327)
- Gura_2190 (2-oxoglutarate oxidoreductase, beta subunit (EC 1.2.7.3)): 5 of 8 genomes (Gura_2190, GSU1469, Gmet_1363, Glov_1628, GM21_1328)
- Gura_2189 (2-oxoglutarate oxidoreductase, gamma subunit (EC 1.2.7.3)): 5 of 8 genomes (Gura_2189, GSU1470, Gmet_1364, Glov_1629, GM21_1329)
- nuoI-1 (NADH-ubiquinone oxidoreductase chain I (EC 1.6.5.3)): 5 of 8 genomes (Gura_4236, GSU0346, Gmet_3347, Glov_3130, GM21_4002)
- Geob_0470 (NADH-quinone oxidoreductase, chain I): 2 of 8 genomes (Dace_3226, Geob_0470)
- galE (UDP-glucose 4-epimerase (EC 5.1.3.2)): 2 of 8 genomes (Ppro_2973, Glov_0877)
- Glov_3720 (2-oxoglutarate oxidoreductase, alpha subunit (EC 1.2.7.3)): 1 of 8 genomes (Dace_0149)
- nuoA (NADH-ubiquinone oxidoreductase chain A (EC 1.6.5.3)): 1 of 8 genomes (Dace_3258)
- nuoD (NADH-ubiquinone oxidoreductase chain D (EC 1.6.5.3)): 1 of 8 genomes (Dace_3255)
- nuoH (NADH-ubiquinone oxidoreductase chain H (EC 1.6.5.3)): 1 of 8 genomes (Dace_3254)
- nuoI (NADH-ubiquinone oxidoreductase chain I (EC 1.6.5.3)): 1 of 8 genomes (Dace_3253)
- nuoL (NADH-ubiquinone oxidoreductase chain L (EC 1.6.5.3)): 1 of 8 genomes (Dace_3250)
- Ppro_0472 (Pyruvate:ferredoxin oxidoreductase, gamma subunit (EC 1.2.7.1)): 1 of 8 genomes (Ppro_0322)

Biological process: Tricarboxylic acid cycle
Regulator family: GntR/Others
